Cyanines Substituted on the Polymethine Chain: Synthesis, Resulting Properties, and Application Use Cases
PMC12701303
